A lipid-related gene of Rattus norvegicus (LIPID MAPS Proteome Database).

GO function: phosphoric diester hydrolase activity (IEA)
GO process: lipid metabolic process (IEA)
Domains: PLC-like phosphodiesterase, TIM beta/alpha-barrel domain; Phospholipase C, phosphatidylinositol-specific , X domain

The entry described above is Plcxd3, phosphatidylinositol-specific phospholipase C, X domain containing 3 (Rattus norvegicus).